Prostaglandin E2 as a Regulator of Immunity to Pathogens
Prostaglandin E2 as a Regulator of Immunity to Pathogens. Giovanny J. Martínez-Colón, et al. Pharmacol Ther. ;185:135-146. PMC5898978, F1

Phospholipases release arachidonic acid (AA) from the phospholipid membrane. Free AA can then be modified by the cyclooxygenase or the lipoxygenase pathway to produce prostaglandins and leukotrienes, respectively. During the cyclooxygenase pathway, to the left, COX enzymes modify AA to produce PGH2, which can then be modified by specific enzymes to produce PGI2, TXA2, PGD2, PGE2, and PGF2α. COX enzymes can be blocked by the nonsteroidal anti-inflammatory drugs, indomethacin and aspirin. Prostaglandins are known inhibitors of the antimicrobial function of both macrophages (Mϕ) and polymorphonuclear leukocytes (PMN). The lipoxygenase pathway, to the right, leads to the production of LTA4 which can then be modified by specific enzymes to produce LTB4 or LTE4. Leukotrienes are known to promote Mϕ and PMN antimicrobial functions.

Automatic matches of the figure's words to Homo sapiens gene names (unchecked): LTA, PGD, LTB
